RHEA:21212: N(6)-(3-O-phospho-D-erythrulosyl)-L-lysyl-[protein] + H2O = 4-hydroxy-2-oxobutanal + L-lysyl-[protein] + phosphate

Participants:
- N(6)-(3-O-phospho-D-erythrulosyl)-L-lysyl-[protein]: GENERIC:15799; reactive part N(6)-(3-O-phospho-D-erythrulosyl)-L-lysine residue (CHEBI:144624)
- H2O [water]: CHEBI:15377; formula H2O, charge 0; SMILES O
- 4-hydroxy-2-oxobutanal: CHEBI:144586; formula C4H6O3, charge 0; SMILES O=CC(=O)CCO
- L-lysyl-[protein]: GENERIC:9752; reactive part L-lysine residue (CHEBI:29969)
- phosphate [hydrogenphosphate]: CHEBI:43474; formula HO4P, charge -2; SMILES O=P([O-])([O-])O
Reaction SMILES (left to right): *N[C@@H](CCCC[NH2+]CC(=O)[C@@H](CO)OP(=O)([O-])[O-])C(*)=O.[H]O[H]>>[H]C(=O)C(=O)CCO.*N[C@@H](CCCC[NH3+])C(*)=O.O=P([O-])([O-])O
Status: approved, chemically balanced.
Comment: This reaction can occur spontaneously

Literature: PMID:15705060
